pik3cd, phosphatidylinositol-4,5-bisphosphate 3-kinase, catalytic subunit delta (Danio rerio)

Lipid-related gene in the LIPID MAPS Proteome Database (LMP011711). Gene ID 394174. UniProt Q7SYE7.

Synonyms: zgc:63473
Similarity: Contains PI3K/PI4K domain.
Similarity: Contains PIK helical domain.
GO function: 1-phosphatidylinositol-3-kinase activity (IBA); 1-phosphatidylinositol-4-phosphate 3-kinase activity (IBA); ATP binding (IEA); phosphatidylinositol-4,5-bisphosphate 3-kinase activity (IBA)
GO process: phosphatidylinositol-3-phosphate biosynthetic process (IBA); phosphatidylinositol-mediated signaling (IEA)
GO component: phosphatidylinositol 3-kinase complex (IBA); plasma membrane (IBA)
Domains: Armadillo-type fold; C2 domain; Phosphatidylinositol 3-/4-kinase, catalytic domain; Phosphatidylinositol 3-kinase Ras-binding (PI3K RBD) domain; Phosphatidylinositol 3-kinase adaptor-binding (PI3K ABD) domain; Phosphatidylinositol 3-kinase, C2 domain; Phosphatidylinositol 3/4-kinase, conserved site; Phosphatidylinositol Kinase; Phosphoinositide 3-kinase, accessory (PIK) domain; Protein kinase-like domain; Ubiquitin-related domain